Organism: Mus musculus
Source: TRRUST v2
Content: regulatory links found by sentence-based text mining and checked by hand

Activated targets (1):
- Rag2 (recombination activating gene 2): PMID 15094381

Repressed targets (1):
- Sp4 (trans-acting transcription factor 4): PMID 11245974

Targets, direction not stated (2):
- Clcnkb (chloride channel, voltage-sensitive Kb): PMID 10982849, 11473619
- Htr1a (5-hydroxytryptamine (serotonin) receptor 1A): PMID 8626793

Transcription factor: Maz (MYC-associated zinc finger protein (purine-binding transcription factor))
